A drug

## Properties
* Formula: C19H28Cl2N4O2
* Exact mass: 414.1589
* Mol weight: 415.35

## Efficacy
* Antineoplastic, Alkylating agent, Histone deacetylase inhibitor

## Targets
* DNA
* HDAC1
* HDAC2
* HDAC3
* HDAC6

## Pathways of the targets
* Cell cycle (hsa04110)
* Notch signaling pathway (hsa04330)
* Pathways in cancer (hsa05200)

The drug described above: Tinostamustine (USAN/INN)
KEGG drug D11182

## Classification
* Target-based classification of drugs > Enzymes > Hydrolases (EC3) > Histone deacetylase > HDAC1
* Target-based classification of drugs > Enzymes > Hydrolases (EC3) > Histone deacetylase > HDAC2
* Target-based classification of drugs > Enzymes > Hydrolases (EC3) > Histone deacetylase > HDAC3
* Target-based classification of drugs > Enzymes > Hydrolases (EC3) > Histone deacetylase > HDAC6

## Cross-references
* CAS: 1236199-60-2
* PubChem: 376219106
